Dihydrourocanate (cpd31165) in ModelSEED biochemistry

formula C6H7N2O2-, charge -1, mass 140.0586; SMILES O=C([O-])CCc1c[nH]cn1; InChIKey ZCKYOWGFRHAZIQ-UHFFFAOYSA-N

Synonyms: 3-(1H-imidazol-4-yl)propanoate; 3-(1H-Imidazol-4-yl)propanoate; 4-imidazolylpropanoate; 4-imidazolylpropionate; Deaminohistidine; deamino-histidine; deaminohistidine; dihydrourocanic acid

KEGG C20522; MetaCyc CPD-15171; ChEBI 72991

Consumed in:
- A + Dihydrourocanate <=> Urocanate + AH2 (rxn40162, EC 1.3.99.33)
- Acceptor + Dihydrourocanate <=> Urocanate + Donor-H2 (rxn48042, EC 1.3.99.33)
- Sulfur-Acceptors + Dihydrourocanate <=> 2 H+ + Donor-H2 + urocanate (rxn50462)